Pyrimidine metabolism in Arabidopsis thaliana (Mouse-ear cress)

Class: Pyrimidine metabolism

Member: Thymidine kinase a, gene TK1A (At3g07800), UniProt Q9S750, EC 2.7.1.21
  thymidine + ATP = dTMP + ADP + H(+) [RHEA:19129] PMID:22897443, PMID:23351158
  Location: Cytoplasm
  Evidence for the pathway: experimental (PMID:22897443, PMID:23351158)
Member: Thymidine kinase b, gene TK1B (At5g23070), UniProt F4KBF5, EC 2.7.1.21
  thymidine + ATP = dTMP + ADP + H(+) [RHEA:19129] PMID:22897443, PMID:23351158
  Location: Cytoplasm
  Function: Part of the salvage pathway for purine and pyrimidine deoxyribonucleotide synthesis. Phosphorylates preferentially purines over pyrimidines.
  Evidence for the pathway: experimental (PMID:22897443, PMID:23351158)
